Pathway: N(7)-methylguanine-tRNA biosynthesis
Organism: Hahella chejuensis (strain KCTC 2396)

Class: tRNA modification

Member: tRNA (guanine-N(7)-)-methyltransferase, gene trmB (HCH_06365), UniProt Q2S8L4, EC 2.1.1.33
  guanosine(46) in tRNA + S-adenosyl-L-methionine = N(7)-methylguanosine(46) in tRNA + S-adenosyl-L-homocysteine [RHEA:42708]
  Function: Catalyzes the formation of N(7)-methylguanine at position 46 (m7G46) in tRNA.
  Evidence for the pathway: by sequence model
